Pathway: hydrogen sulfide biosynthesis
Organism: Escherichia coli O17:K52:H18 (strain UMN026 / ExPEC)

Class: Sulfur metabolism

Sub-pathway: sulfite from sulfate
Step 1 of 3: Sulfate adenylyltransferase subunit 2, gene cysD (ECUMN_3076), UniProt B7N6Y2, EC 2.7.7.4
  sulfate + ATP + H(+) = adenosine 5'-phosphosulfate + diphosphate [RHEA:18133]
  Function: With CysN forms the ATP sulfurylase (ATPS) that catalyzes the adenylation of sulfate producing adenosine 5'-phosphosulfate (APS) and diphosphate, the first enzymatic step in sulfur assimilation pathway. APS synthesis involves the formation of a high-energy phosphoric-sulfuric acid anhydride bond driven by GTP hydrolysis by CysN coupled to ATP hydrolysis by CysD.
  Evidence for the pathway: by sequence model
Step 1 of 3: Sulfate adenylyltransferase subunit 1, gene cysN (ECUMN_3075), UniProt B7N6Y1, EC 2.7.7.4
  sulfate + ATP + H(+) = adenosine 5'-phosphosulfate + diphosphate [RHEA:18133]
  Evidence for the pathway: by sequence model
Step 2 of 3: Adenylyl-sulfate kinase, gene cysC (ECUMN_3074), UniProt B7N6Y0, EC 2.7.1.25
  adenosine 5'-phosphosulfate + ATP = 3'-phosphoadenylyl sulfate + ADP + H(+) [RHEA:24152]
  Evidence for the pathway: by sequence model
Step 3 of 3: Phosphoadenosine 5'-phosphosulfate reductase, gene cysH (ECUMN_3090), UniProt B7N6Z6, EC 1.8.4.8
  [thioredoxin]-disulfide + sulfite + adenosine 3',5'-bisphosphate + 2 H(+) = [thioredoxin]-dithiol + 3'-phosphoadenylyl sulfate [RHEA:11724]
  Location: Cytoplasm
  Evidence for the pathway: by sequence model

Sub-pathway: hydrogen sulfide from sulfite (NADPH route)
Step 1 of 1: Sulfite reductase [NADPH] hemoprotein beta-component, gene cysI (ECUMN_3091), UniProt B7N6Z7, EC 1.8.1.2
  hydrogen sulfide + 3 NADP(+) + 3 H2O = sulfite + 3 NADPH + 4 H(+) [RHEA:13801]
  Cofactors: siroheme, [4Fe-4S] cluster
  Evidence for the pathway: by sequence model
